Pathway figure: Profiling experiments and pathway analysis
Paper: Modeling Colon Adenocarcinomas in Vitro. Helmut Dolznig, et al. Am J Pathol. 2011 Jul;179(1):487-501. PMC3123876, F6
Automatic matches of the figure's words to Homo sapiens gene names (unchecked): C2, SF, EHF, MED13, MED1, TUBB, ST18, PRSS1, EDAR, PRSS2

Caption: Profiling experiments and pathway analysis. A: 96 tumor cell spheroids (of defined cell numbers) and 2 × 105 fibroblasts were cultured for 3.5 days in collagen gels either as co-cultures or as individual cultures. The whole lysates from LS174T monocultures were mixed with fibroblast monoculture lysates (mix), thereby ensuring the same amount of tumor and fibroblast components present as in the co-culture experiments. The SFs (BJ-1), NCFs (CCD18-Co), and CAFs (12051CAF, 13388CAF; CAF1 and CAF2, respectively) were used. All experiments were performed in biological triplicates. RNA extracted from the mixed and from the co-culture experiments was processed for Affymetrix GeneChip analysis (see at http://ajp.amjpathol.org). A: Sammon blot. B: From GSEA the core genes of statistically significant gene sets were used to calculate PCA plots. A clear-cut segregation of the co-culture and the mixed monoculture experiments can be made (dotted line). Activation of ras oncogenic signaling detected in the c2-curated gene sets is shown. C: A 35-gene network clustering around NF-κB revealed by pathway analysis (Ingenuity). In this network, regulation (up: red; down: green) by distinct fibroblast origins is indicated. Dashed blue circles indicate gene expression changed by the presence of colon fibroblasts; genes altered by CAFs are boxed by dashed orange squares. Genes regulated by the presence of any fibroblast type are not encircled.
